Waugh2006 - Diabetic Wound Healing - TGF-B Dynamics (BioModels BIOMD0000000680)

Organism: Homo sapiens
Publication: PMID 16794927
Annotated as: GO:0061041

This a model from the article:
Macrophage dynamics in diabetic wound dealing.
Waugh HV, Sherratt JA. Bull Math Biol 2006 Jan;68(1):197-207 16794927 ,
Abstract:
Wound healing in diabetes is a complex process, characterised by a chronic inflammation phase. The exact mechanism by which this occurs is not fully understood, and whilst several treatments for healing diabetic wounds exist, very little research has been conducted towards the causes of the extended inflammation phase. We describe a mathematical model which offers a possible explanation for diabetic wound healing in terms of the distribution of macrophage phenotypes being altered in the diabetic patient compared to normal wound repair. As a consequence of this, we put forward a suggestion for treatment based on rectifying the macrophage phenotype imbalance.
This model was taken from the CellML repository and automatically converted to SBML.
The original model was: Waugh HV, Sherratt JA. (2006) - version=1.0
The original CellML model was created by:
Catherine Lloyd
The University of Auckland

Compartments: Wound (size 1) EFO:0005756

Species
- K_T: initial 296.53; fixed; BTO:0000876; GO:0035703
- phi_I: initial 200; fixed; CL:0000863; BTO:0000801
- phi_R: initial 200; fixed; BTO:0000801; NCIT:C17260
- T: initial 6; fixed; PR:000000046

Rules and equations
- K_T = tau1 * T^3 + tau2 * T^2 + tau3 * T + tau4
- d(phi_I)/dt = alpha * K_T + k1 * k2 * phi_I * (1 - k3 * (phi_I + phi_R)) - d1 * phi_I
- d(phi_R)/dt = (1 - alpha) * K_T + k1 * k2 * phi_R * (1 - k3 * (phi_I + phi_R)) - d1 * phi_R
- d(T)/dt = k4 * phi_I - d2 * T

Parameters
tau1 = -2.47 8.64e-11*m^6/(g³*s); tau2 = 21.94 0.0864*mm³/(g²*s); tau3 = 6.41 1/(11.5741*Mg*s); tau4 = 1.75 1/(0.0115741*m³*s); alpha = 0.8 1; k1 = 0.05 1; k2 = 0.693 1/(0.0115741*ms); k3 = 0.002 0.001*m³; k4 = 0.07 0.0864*µg/s; d1 = 0.2 1/(0.0115741*ms); d2 = 9.1 1/(0.0115741*ms)